ZNF423 (zinc finger protein 423)
Signalling relations curated in SPIKE. Organism: Homo sapiens.

Interacts with: RARA [PMID 19345331]; SMAD1 (IP) [PMID 16713569]; RXRA [PMID 19345331]; RARG (IP) [PMID 19345331]; EBF1 (IP) [PMID 16713569]; PARP1 (IP) [PMID 16713569]; ATXN1 (Y2H) [PMID 16713569]; SMAD4 (IP) [PMID 16713569]; USP7 (IP) [PMID 16713569]; RTN3 (IP) [PMID 19345331]